Pathway figure: Molecular mechanisms of strontium-doped biomaterials in mediating hard tissue repair
Paper: Harnessing strontium in regenerative dentistry: progress and perspectives. Wenjing Zhang, et al. Front Bioeng Biotechnol. 2025 Nov 21;13(NA). PMC12678298, F6

Caption: Molecular mechanisms of strontium-doped biomaterials in mediating hard tissue repair. It illustrates that strontium-doped biomaterials promote the regeneration of different tissues by activating distinct signaling pathways
